Pathway figure: “Hpo signaling pathway in Mammals and the cross-talk with RASFF1A signaling.” Schematic representation of mammalian Hippo kinases cascade and interconnections between Hippo pathway and rassf1a protein signal
Paper: Hippo and rassf1a Pathways: A Growing Affair. Francesca Fausti, et al. Mol Biol Int. 2012;2012:307628. PMC3399428, F2
Candidate Homo sapiens genes, from OCR of the figure and alias matching: NF2, FRMD6, SAV1, RAF1, MST1, LATS1, LATS2, TEF, FAS

Caption: “Hpo signaling pathway in Mammals and the cross-talk with RASFF1A signaling.” Schematic representation of mammalian Hippo kinases cascade and interconnections between Hippo pathway and rassf1a protein signal. Red lines indicate the impact of rassf1a signaling in modulating activity of Hpo pathway components.
